MNXR136354: (R)-acetoin transport via proton symport

Reaction: PMF (MNXM01) [side 1] + ACTN (MNXM1137655) [side 1] = PMF (MNXM01) [side 2] + ACTN (MNXM1137655) [side 2]
Mass and charge balanced. Transport between compartments.
Compounds:
- PMF (MNXM01; mnx:PMF), H, charge 1, SMILES [H+]
- ACTN (MNXM1137655; seedM:cpd00361), C4H8O2, charge 0, SMILES CC(=O)[C@H](C)O

The same reaction in each source database:
- ModelSEED rxn10426 ((R)-acetoin transport via proton symport; ACTNt2r): H+ [outside] + ACTN [outside] = H+ [inside] + ACTN [inside]
